Organism: Homo sapiens

Regulation collected from pathway and interaction resources:
1. CTCF (Transcriptional repressor CTCF) induces transcription of [this gene product] [DoRothEA-A, ORegAnno, PAZAR, DoRothEA confidence A; PMID 22951020]

Intercellular roles and location: intracellular

Target: ZNF804B
Identifier: A4D1E1
Protein name: Zinc finger protein 804B